Organism: Homo sapiens
Source: PhosphoSitePlus regulatory sites

Modified sites with a known effect (4):
- K163 acetylation: SKAYGASkTFGKAAG | function: molecular association, regulation | process: DNA repair, induced | protein binding: XPA (induced) | PMID 28854354; 28854355
- S384 phosphorylation: AIKGARVsDFGGRSL | domain REPA_OB_2 | function: molecular association, regulation | process: cell cycle regulation; apoptosis, inhibited | protein binding: SHFM1 (induced) | other binding: DNA (disrupted) | PMID 37230964
- K449 sumoylation: WKTLYEVkSENLGQG | process: DNA repair, induced | PMID 22661229
- K577 sumoylation: FIFRVRVkVETYNDE | domain Rep_fac-A_C | process: DNA repair, induced | PMID 22661229

Protein: RPA1 (replication protein A1)
Protein type: DNA-binding
UniProt: P27694
